Pentose phosphate pathway in an organism that the file does not name
Subsystem of OptFlux repository model iAL1006, a genome-scale metabolic model of an organism that the file does not name. It holds 19 reactions and 26 genes.

reaction | equation | compartment | EC | gene rule | PMID
r0027: glucose-6-phosphate 1-dehydrogenase | NADP(+)_C21H28N7O17P3 + alpha-D-glucose 6-phosphate_C6H13O9P → 6-O-phosphono-D-glucono-1,5-lactone_C6H11O9P + NADPH_C21H30N7O17P3 | cytosol | 1.1.1.49 | Pc20g03330 | -
r0028: 6-phospho-D-glucono-1,5-lactone lactonohydrolase | H2O_H2O + 6-O-phosphono-D-glucono-1,5-lactone_C6H11O9P → 6-phospho-D-gluconate_C6H13O10P | cytosol | 3.1.1.31 | Pc22g25470 | -
r0029: 6-phospho-D-gluconate:NADP+ 2-oxidoreductase (decarboxylating) | NADP(+)_C21H28N7O17P3 + 6-phospho-D-gluconate_C6H13O10P → NADPH_C21H30N7O17P3 + D-ribulose 5-phosphate_C5H11O8P + CO2_CO2 | cytosol | 1.1.1.44 | (Pc12g10940 or Pc19g00410) or Pc12g08920 | -
r0030: D-ribulose-5-phosphate 3-epimerase | D-ribulose 5-phosphate_C5H11O8P ⇌ D-xylulose 5-phosphate_C5H11O8P | cytosol | 5.1.3.1 | Pc12g00550 | -
r0035: D-xylulose 5-phosphate D-glyceraldehyde-3-phosphate-lyase (adding phosphate; acetyl-phosphate-forming) | phosphate_H3O4P + D-xylulose 5-phosphate_C5H11O8P → H2O_H2O + acetyl phosphate_C2H5O5P + D-glyceraldehyde 3-phosphate_C3H7O6P | cytosol | 4.1.2.9 | Pc21g00560 | -
r0045: spontaneous conversion | H2O_H2O + D-glucono-1,5-lactone_C6H10O6 → D-gluconate_C6H12O7 | cytosol | - | - | -
r0038: ATP:D-gluconate 6-phosphotransferase | D-gluconate_C6H12O7 + ATP_C10H16N5O13P3 → ADP_C10H15N5O10P2 + 6-phospho-D-gluconate_C6H13O10P | cytosol | 2.7.1.12 | Pc22g05190 | -
r0041: acid phosphatase (aphA) | H2O_H2O + 6-phospho-D-gluconate_C6H13O10P → D-gluconate_C6H12O7 + phosphate_H3O4P | cytosol | 3.1.3.2 | ((Pc12g13590 or Pc16g07850) or Pc22g09580) or Pc21g14460 | -
r0040: D-fructose-6-phosphate D-erythrose-4-phosphate-lyase (adding phosphate; acetyl-phosphate-forming) | phosphate_H3O4P + beta-D-fructofuranose 6-phosphate_C6H13O9P → H2O_H2O + D-erythrose 4-phosphate_C4H9O7P + acetyl phosphate_C2H5O5P | cytosol | 4.1.2.22 | Pc18g00660 | -
r0034: sedoheptulose-7-phosphate:D-glyceraldehyde-3-phosphate glyceronetransferase | D-erythrose 4-phosphate_C4H9O7P + beta-D-fructofuranose 6-phosphate_C6H13O9P ⇌ D-glyceraldehyde 3-phosphate_C3H7O6P + sedoheptulose 7-phosphate_C7H15O10P | cytosol | 2.2.1.2 | Pc21g16950 or Pc22g14150 | -
r0032: sedoheptulose-7-phosphate:D-glyceraldehyde-3-phosphate glycolaldehyde transferase | D-ribose 5-phosphate_C5H11O8P + D-xylulose 5-phosphate_C5H11O8P ⇌ D-glyceraldehyde 3-phosphate_C3H7O6P + sedoheptulose 7-phosphate_C7H15O10P | cytosol | 2.2.1.1 | Pc13g12450 or Pc13g02010 | -
r0036: 2-deoxy-D-ribose-5-phosphate acetaldehyde-lyase (D-glyceraldehyde-3-phosphate-forming) | 2-deoxy-D-ribose 5-phosphate_C5H11O7P ⇌ acetaldehyde_C2H4O + D-glyceraldehyde 3-phosphate_C3H7O6P | cytosol | 4.1.2.4 | Pc20g03170 | -
r0033: transketolase | D-erythrose 4-phosphate_C4H9O7P + D-xylulose 5-phosphate_C5H11O8P ⇌ D-glyceraldehyde 3-phosphate_C3H7O6P + beta-D-fructofuranose 6-phosphate_C6H13O9P | cytosol | 2.2.1.1 | Pc13g12450 or Pc13g02010 | -
r0031: D-ribose-5-phosphate aldose-ketose-isomerase | D-ribulose 5-phosphate_C5H11O8P ⇌ D-ribose 5-phosphate_C5H11O8P | cytosol | 5.3.1.6 | Pc21g20440 | -
r0039: phosphoglucomutase | D-ribose 1-phosphate_C5H11O8P ⇌ D-ribose 5-phosphate_C5H11O8P | cytosol | 5.4.2.2 | Pc18g01390 or Pc20g04410 | -
r0037: ATP:D-ribose 5-phosphotransferase | ATP_C10H16N5O13P3 + D-ribose_C5H10O5 → D-ribose 5-phosphate_C5H11O8P + ADP_C10H15N5O10P2 | cytosol | 2.7.1.15 | Pc12g02790 or Pc21g15560 | -
r0043: beta-D-glucose:oxygen 1-oxidoreductase | H2O2_H2O2 + D-glucono-1,5-lactone_C6H10O6 ⇌ O2_O2 + beta-D-glucose_C6H12O6 | extracellular | 1.1.3.4 | Pc16g04630 | -
r0044: D-glucono-1,5-lactone lactonohydrolase | D-glucono-1,5-lactone_C6H10O6 + H2O_H2O → D-gluconate_C6H12O7 | extracellular | 3.1.1.17 | Pc16g12050 | -
r0042: beta-D-glucose:oxygen 1-oxidoreductase | D-glucono-1,5-lactone_C6H10O6 + H2O2_H2O2 ⇌ O2_O2 + beta-D-glucose_C6H12O6 | cytosol | 1.1.3.4 | Pc20g09560 | -